A lipid-related gene of Rattus norvegicus (LIPID MAPS Proteome Database).

Similarity: Contains fibrinogen C-terminal domain
GO function: phospholipase inhibitor activity (IEA)
GO process: artery morphogenesis (IEA); cell-matrix adhesion (IEA); cholesterol homeostasis (IEA); cholesterol metabolic process (IEA); fatty acid metabolic process (IEA); glycerol metabolic process (IEA); lipid storage (IEA); negative regulation of lipoprotein lipase activity (IEA); negative regulation of phospholipase activity (IEA); phospholipid catabolic process (IEA); phospholipid homeostasis (IEA); positive regulation of angiogenesis (IEA); positive regulation of cell migration (IEA); positive regulation of lipid catabolic process (IEA); response to hormone (IEP); signal transduction (IEA); triglyceride homeostasis (IEA)
GO component: cell surface (IEA); extracellular space (IEA)
Domains: Fibrinogen, alpha/beta/gamma chain, C-terminal globular domain; Fibrinogen, alpha/beta/gamma chain, C-terminal globular, subdomain 1

This is Angptl3, angiopoietin-like 3 (Rattus norvegicus).